A compound

Properties
* Formula: C16H16FN3O3S
* Exact mass: 349.0896
* Mol weight: 349.38

Pathways
* Quinolones (map07014)

Classification
* Prodrugs [br08324.html]

Name of this compound: Ulifloxacin
KEGG compound C14492
Also called: NM 394

Cross-references
* CAS: 112984-60-8
* PubChem: 17395492
* ChEBI: 35044
* J-GLOBAL: J462.718K
